TEX19: pathway-derived functional interactions
Reactome functional interaction network. Organism: Homo sapiens.

- TEX19 is acted on by [expression control] ESR1.